RHEA:61680: L-cysteine--[L-cysteinyl-carrier protein] ligase

Enzyme classification: EC 6.2.1.69, L-cysteine--[L-cysteinyl-carrier protein] ligase
Equation: holo-[peptidyl-carrier protein] + L-cysteine + ATP = L-cysteinyl-[peptidyl-carrier protein] + AMP + diphosphate
Left side:
- holo-[peptidyl-carrier protein]: GENERIC:11480; reactive part O-(pantetheine-4'-phosphoryl)-L-serine residue (CHEBI:64479)
- L-cysteine [L-cysteine zwitterion]: CHEBI:35235; formula C3H7NO2S, charge 0; SMILES [NH3+][C@@H](CS)C(=O)[O-]
- ATP [ATP(4−)]: CHEBI:30616; formula C10H12N5O13P3, charge -4; SMILES Nc1ncnc2c1ncn2[C@@H]1O[C@H](COP(=O)([O-])OP(=O)([O-])OP(=O)([O-])[O-])[C@@H](O)[C@H]1O
Right side:
- L-cysteinyl-[peptidyl-carrier protein]: GENERIC:15906; reactive part O-[S-(L-cysteinyl)pantetheine-4'-phosphoryl]-L-serine residue (CHEBI:144926)
- AMP [adenosine 5'-monophosphate(2−)]: CHEBI:456215; formula C10H12N5O7P, charge -2; SMILES Nc1ncnc2c1ncn2[C@@H]1O[C@H](COP(=O)([O-])[O-])[C@@H](O)[C@H]1O
- diphosphate [diphosphate(3−)]: CHEBI:33019; formula HO7P2, charge -3; SMILES O=P([O-])([O-])OP(=O)([O-])O
Reaction SMILES (left to right): *N[C@@H](COP(=O)([O-])OCC(C)(C)[C@@H](O)C(=O)NCCC(=O)NCCS)C(*)=O.[NH3+][C@@H](CS)C(=O)[O-].NC1=NC=NC2=C1N=CN2[C@@H]1O[C@H](COP(=O)([O-])OP(=O)([O-])OP(=O)([O-])[O-])[C@@H](O)[C@H]1O>>*N[C@@H](COP(=O)([O-])OCC(C)(C)[C@@H](O)C(=O)NCCC(=O)NCCSC(=O)[C@@H]([NH3+])CS)C(*)=O.NC1=NC=NC2=C1N=CN2[C@@H]1O[C@H](COP(=O)([O-])[O-])[C@@H](O)[C@H]1O.O=P([O-])([O-])OP(=O)([O-])O
Status: approved, chemically balanced.
Cross-references: MetaCyc RXN-19464; MetaCyc RXN-19465; MetaCyc RXN-19468; MetaCyc RXN-21149; MetaCyc RXN-21150; KEGG R12767
Comment: Multi-step reaction: RHEA:61672 and RHEA:61676

Enzymes curated in Swiss-Prot (4 proteins, 2 organisms):
- Pseudomonas aeruginosa (strain UCBPP-PA14): pchE, Pyochelin synthetase PchE (A0A0H2ZGB9; physiological direction left-to-right; experimental; PMID:10555976); pchF, Pyochelin synthetase PchF (A0A0H2ZGJ4; physiological direction left-to-right; experimental; PMID:10555976)
- Pseudomonas aeruginosa (strain ATCC 15692 / DSM 22644 / CIP 104116 / JCM 14847 / LMG 12228 / 1C / PRS 101 / PAO1): pchE, Pyochelin synthetase PchE (G3XCV2; physiological direction left-to-right; curator inference; PMID:9846750); pchF, Pyochelin synthetase PchF (Q9HWG4; physiological direction left-to-right; curator inference; PMID:9846750)

Literature: PMID:10555976
